14-methoxymetopon
organism not stated, Comparative Toxicogenomics Database, MeSH C081949

Interactions in context:
- 14-methoxymetopon binds to and results in increased activity of OPRM1 protein (PMID 21235243)
